MNXR159001: reaction in the MetaNetX namespace

Reaction: (2S)-2-isopropylmalate (MNXM730929) = (2R,3S)-3-isopropylmalate (MNXM741109) + H2O (WATER)
Not balanced or not checked.
Compounds:
- (2S)-2-isopropylmalate (MNXM730929; chebi:1178), C7H10O5, charge -2, SMILES CC(C)[C@@](O)(CC(=O)[O-])C(=O)[O-]
- (2R,3S)-3-isopropylmalate (MNXM741109; chebi:35121), C7H10O5, charge -2, SMILES CC(C)[C@H](C(=O)[O-])[C@@H](O)C(=O)[O-]
- H2O (WATER; mnx:WATER), H2O, charge 0, SMILES [H]O[H]

The same reaction in each source database:
- BiGG IP3DH: 3-Carboxy-2-hydroxy-4-methylpentanoate + H2O H2O = 3-Carboxy-3-hydroxy-4-methylpentanoate
